An enzyme class
Reactions measured:
- NADH + H+ + O2 + CMP-N-acetylneuraminate <-> NAD+ + H2O + CMP-N-glycoloylneuraminate
- H+ + NADPH + O2 + CMP-N-acetylneuraminate <-> H2O + NADP+ + CMP-N-glycoloylneuraminate
- 2 H+ + O2 + 2 Ferrocytochrome b5 + CMP-N-acetylneuraminate <-> H2O + 2 Ferricytochrome b5 + CMP-N-glycoloylneuraminate

EC 1.14.18.2, CMP-N-acetylneuraminate monooxygenase (SABIO-RK enzyme)
Other names: CMP-N-acetylneuraminate,ferrocytochrome-b5:oxygen oxidoreductase (N-acetyl-hydroxylating); CMP-N-acetylneuraminic acid hydroxylase; CMP-Neu5Ac hydroxylase; cytidine monophosphoacetylneuraminate monooxygenase; N-acetylneuraminic monooxygenase; cytidine-5'-monophosphate-N-acetylneuraminic acid hydroxylase
Class: Oxidoreductases > Acting on paired donors with incorporation of molecular oxygen > With another compound as one donor, and incorporation of one atom of oxygen